Reaction: hexanoyl-CoA (MNXM1103616) + 3 malonyl-CoA (MNXM1106093) + 3 H(+) (MNXM1) = 4 CO2 (MNXM13) + olivetol (MNXM20082) + 4 CoA (MNXM727276)
Mass and charge balanced.

The same reaction in each source database:
- MetaCyc: hexanoyl-CoA + 3 malonyl-CoA + 3 H+ => olivetol + 4 coenzyme A + 4 CO2
- SABIO-RK: 3 Malonyl-CoA + Hexanoyl-CoA = 4 Coenzyme A + 4 CO2 + Olivetol
- ModelSEED: 3 H+ + 3 Malonyl-CoA + Hexanoyl-CoA = 4 CoA + 4 CO2 + 5-n-amylresorcinol

Names: RXN-10687.c; 3,5,7-trioxododecanoyl-CoA synthase
EC numbers: 2.3.1; 2.3.1.-; 2.3.1.206 (3,5,7-trioxododecanoyl-CoA synthase)
Source identifiers: MetaCyc RXN-10687, SABIO-RK 15652, ModelSEED rxn21042
MetaNetX MNXR116462
